CHAF1B
Organism: Homo sapiens
Identifier: Q13112
Protein name: Chromatin assembly factor 1 subunit B

Regulation collected from pathway and interaction resources:
1. ASF1B (Histone chaperone ASF1B) activates CHAF1B [DIP, HINT, HPRD, IntAct, SPIKE; PMID 16980972, 11897662, 17353931, 33961781, 17145710]
2. CDK1 (Cyclin-dependent kinase 1) acts on CHAF1B [HPRD, NetworKIN, PhosphoPoint, SPIKE; PMID 10938080, 17570479, 16189514]
3. ASF1A (Histone chaperone ASF1A) activates CHAF1B [DIP, HINT, HPRD, IntAct, SPIKE; PMID 16980972, 11897662]
4. CDK2 (Cyclin-dependent kinase 2) acts on CHAF1B [HPRD, PhosphoPoint, SPIKE; PMID 10938080, 16189514]
5. PCNA (DNA sliding clamp PCNA) activates CHAF1B [SPIKE; PMID 10648606, 20112283]
6. ATR (Serine/threonine-protein kinase ATR) acts on CHAF1B [SPIKE; PMID 18077418]
7. Signalling regulators without a cited paper, each inhibits CHAF1B: BTG1, BTG2 [Wang]
8. Signalling regulators without a cited paper, each activates CHAF1B: PRKACA, STK16 [PhosphoNetworks, Wang]; STK17A [Wang]
9. ESR1 (Estrogen receptor) regulates transcription of CHAF1B [HTRIdb; PMID 18414489]
10. Binding partners, no direction known: CBX5 [HINT, Lit-BM-17; PMID 12697822, 19498464, 20562864, 33961781, 15306854, 15882967, 20850016, 27705803]; CHAF1A [BioGRID, HINT, HPRD, IntAct, Wang; PMID 9614144, 19498464, 33961781, 37616371]; H3C3 [HINT, HPRD; PMID 15664198, 17081972, 19410545, 19498464, 26167883, 29568061, 33961781, 37616371]; RBBP4 [HINT, HPRD; PMID 33961781, 37616371, 9614144]

Intercellular roles and location: intracellular